NEDD8-conjugating enzyme Ubc12 (gene UBE2M, UniProt A3KN22, BMDBP00972)

Organism: Bos taurus
Type: enzyme
EC: 2.3.2.34
General function: Involved in ATP binding
Specific function: Accepts the ubiquitin-like protein NEDD8 from the UBA3-NAE1 E1 complex and catalyzes its covalent attachment to other proteins. The specific interaction with the E3 ubiquitin ligase RBX1, but not RBX2, suggests that the RBX1-UBE2M complex neddylates specific target proteins, such as CUL1, CUL2, CUL3 and CUL4. Involved in cell proliferation (By similarity).

Associated metabolites:
L-Lysine

Pathways:
Protein modification; Protein neddylation